Antitoxin ChpS (chpS, b4224, UniProt P08365)

Organism: Escherichia coli K-12 MG1655
General function: transcription, DNA-templated
Specific function: Antitoxin component of a type II toxin-antitoxin (TA) module. May be involved in the regulation of cell growth. It acts as a suppressor of the endoribonuclease (inhibitory function) of ChpB protein. Both ChpS and ChpB probably bind to the promoter region of the chpS-chpB operon to autoregulate their synthesis.

Gene Ontology
Function: DNA binding; positive regulation of cell growth; regulation of transcription, DNA-templated; transcription, DNA-templated